Organism: Homo sapiens

Regulation collected from pathway and interaction resources:
PRKCA (Protein kinase C alpha type) acts on [this gene product] [HPRD, HPRD-phos, PhosphoPoint, PhosphoSite, REACH, SIGNOR, Sparser, iPTMnet, phosphoELM; PMID 10501226, 11007883, 12058067, 12805550, 11466413, 8848293, 11931741, 12631461, 16055064, 20696523, 22466122, 26807999, 27669991, 27847432, 30584244, 33450848]
PICK1 (PRKCA-binding protein) activates [this gene product] [HINT, HPRD, Lit-BM-17, REACH, SIGNOR; PMID 11891216, 22232691, 24749734, 10027300, 18077702, 34582111, 25784538]
GLS2+SLC17A6 complex acts on [this gene product] [CellChatDB, CellPhoneDB; PMID 14612154, 24155668]
GLS2+SLC17A7 complex acts on [this gene product] [CellChatDB, CellPhoneDB; PMID 14612154, 24155668]
GLS2+SLC17A8 complex acts on [this gene product] [CellChatDB, CellPhoneDB; PMID 14612154, 24155668]
GLS2+SLC1A1 complex acts on [this gene product] [CellChatDB, CellPhoneDB; PMID 14612154, 24155668]
GLS2+SLC1A2 complex acts on [this gene product] [CellChatDB, CellPhoneDB; PMID 14612154, 24155668]
GLS2+SLC1A3 complex acts on [this gene product] [CellChatDB, CellPhoneDB; PMID 14612154, 24155668]
GLS2+SLC1A6 complex acts on [this gene product] [CellChatDB, CellPhoneDB; PMID 14612154, 24155668]
GLS2+SLC1A7 complex acts on [this gene product] [CellChatDB, CellPhoneDB; PMID 14612154, 24155668]
GLS+SLC17A6 complex acts on [this gene product] [CellChatDB, CellPhoneDB; PMID 14612154, 24155668]
GLS+SLC17A7 complex acts on [this gene product] [CellChatDB, CellPhoneDB; PMID 14612154, 24155668]
GLS+SLC17A8 complex acts on [this gene product] [CellChatDB, CellPhoneDB; PMID 14612154, 24155668]
GLS+SLC1A1 complex acts on [this gene product] [CellChatDB, CellPhoneDB; PMID 14612154, 24155668]
GLS+SLC1A2 complex acts on [this gene product] [CellChatDB, CellPhoneDB; PMID 14612154, 24155668]
GLS+SLC1A3 complex acts on [this gene product] [CellChatDB, CellPhoneDB; PMID 14612154, 24155668]
GLS+SLC1A6 complex acts on [this gene product] [CellChatDB, CellPhoneDB; PMID 14612154, 24155668]
GLS+SLC1A7 complex acts on [this gene product] [CellChatDB, CellPhoneDB; PMID 14612154, 24155668]
GRIA1 (Glutamate receptor 1) acts on [this gene product] [BioGRID, Sparser; PMID 10358037, 18685023]
IQSEC2 (IQ motif and SEC7 domain-containing protein 2) activates [this gene product] [SIGNOR; PMID 27009485]
PTPN5 (Tyrosine-protein phosphatase non-receptor type 5) inhibits [this gene product] [SIGNOR; PMID 21883219]
SHANK3 (SH3 and multiple ankyrin repeat domains protein 3) activates [this gene product] [SIGNOR; PMID 28179641]
Signalling regulators without a cited paper, each inhibits [this gene product]: ADARB1 [Wang]
Signalling regulators without a cited paper, each acts on [this gene product]: ATM [SPIKE]
Signalling regulators without a cited paper, each activates [this gene product]: FOSB, JUND [Wang]
REST (RE1-silencing transcription factor) represses transcription of [this gene product] [ENCODE-proximal, ExTRI, NTNU.Curated; PMID 10491605, 10792430, 16262660, 21948504, 9712644]
MECP2 (Methyl-CpG-binding protein 2) represses transcription of [this gene product] [SIGNOR; PMID 22262897]
SP4 (Transcription factor Sp4) induces transcription of [this gene product] [ExTRI, NTNU.Curated; PMID 24576410]
hsa-miR-124-3p targets the mRNA of [this gene product] [miRTarBase; PMID 23595422, 27013590]
hsa-miR-181b-5p targets the mRNA of [this gene product] [miRecords; PMID 18184693]
Phosphorylation at Ser683 by PRKCA [HPRD, KEA, SIGNOR; PMID 8848293]
Phosphorylation at Ser717 by PRKCA [HPRD, KEA, SIGNOR; PMID 8848293]
Phosphorylation at Ser880 by PRKCA [HPRD, KEA, PhosphoSite, REACH, SIGNOR, Sparser, phosphoELM; PMID 10501226, 11007883, 12058067, 12805550, 11931741, 12631461, 16055064, 20696523, 22466122, 26807999, 27669991, 27847432, 30584244, 33450848]
Binding partners, no direction known: [this gene product] [BioGRID, HINT; PMID 12015593, 18923416, 19651138, 20614889, 21531559, 21543522, 26875626, 29298820, 30209408, 34267258]; NSF [BioGRID, HPRD, SPIKE; PMID 12130635, 9697855, 16724110]; SPTAN1 [HPRD, Lit-BM-17; PMID 10576550]

Intercellular roles and location: cell surface, extracellular, intracellular, ion channel, peripheral, plasma membrane, plasma membrane transmembrane, receptor, transmembrane, transporter
NetPath pathways: Brain-derived neurotrophic factor (BDNF)

Target: GRIA2
Identifier: P42262
Protein name: Glutamate receptor 2